10-trans-heptadecenoyl-CoA degradation (reductase-dependent, yeast) (MetaCyc pathway; reactions matched in BKMS-react)

1. (3E)-undecenoyl CoA = (2E)-undecenoyl CoA
   enzyme: DELTA3-DELTA2-enoyl-CoA isomerase (EC 5.3.3.8) [Homo sapiens ECHS1, EHHADH, ECI1, ECI2; Mus musculus Echs1, Ehhadh, Eci1, Eci2, Eci3; Saccharomyces cerevisiae S288C ECI1; Escherichia coli K-12 fadB; Arabidopsis thaliana AIM1, ECI1, ECI2, ECI3, MFP2]
   note: natural substrates
   ids: MetaCyc RXN-14777; BRENDA BS399161
2. (3R)-hydroxy-undecanoyl-CoA = (2E)-undec-2-enoyl-CoA + H2O
   enzyme: enoyl-CoA hydratase 2 (EC 4.2.1.119) [Homo sapiens HSD17B4; Mus musculus Hsd17b4; Saccharomyces cerevisiae S288C FOX2; Arabidopsis thaliana ECH2]
   note: natural substrates
   ids: MetaCyc RXN-14778
3. (3R)-hydroxy-undecanoyl-CoA + coenzyme A + NAD+ + H2O + dioxygen = (3R)-hydroxynonanoyl-CoA + acetyl-CoA + NADH + hydrogen peroxide + H+
   enzyme: no enzyme assigned
   note: natural substrates
   ids: MetaCyc RXN-14779
4. (3R)-hydroxynonanoyl-CoA + coenzyme A + NAD+ + H2O + dioxygen = 3-hydroxy-heptanoyl-CoA + acetyl-CoA + NADH + hydrogen peroxide + H+
   enzyme: no enzyme assigned
   note: natural substrates
   ids: MetaCyc RXN-14780
5. 3-hydroxy-heptanoyl-CoA + coenzyme A + NAD+ + H2O + dioxygen = 3-hydroxypentanoyl-CoA + acetyl-CoA + NADH + hydrogen peroxide + H+
   enzyme: no enzyme assigned
   note: natural substrates
   ids: MetaCyc RXN-14781
6. 10-trans-heptadecenoyl-CoA + coenzyme A + NAD+ + H2O + dioxygen = 6-trans-tridecenoyl-CoA + acetyl-CoA + NADH + hydrogen peroxide + H+
   enzyme: no enzyme assigned
   note: natural substrates
   ids: MetaCyc RXN-14784
7. 6-trans-tridecenoyl-CoA + dioxygen = 2-trans-6-trans-tridecadienoyl-CoA + hydrogen peroxide
   enzyme: acyl-CoA oxidase (EC 1.3.3.6) [Homo sapiens ACOX1, ACOX2, ACOX3; Mus musculus Acox1, Acox2, Acox3; Saccharomyces cerevisiae S288C POX1; Arabidopsis thaliana ACX1.2, ACX3.2, ACX1, ACX2, ACX3, ACX4, At3g06690]
   note: natural substrates
   ids: MetaCyc RXN-14785
8. 4-trans-undecenoyl-CoA + dioxygen = (2E, 4E)-undeca-2,4-dienoyl-CoA + hydrogen peroxide
   enzyme: acyl-CoA oxidase (EC 1.3.3.6) [Homo sapiens ACOX1, ACOX2, ACOX3; Mus musculus Acox1, Acox2, Acox3; Saccharomyces cerevisiae S288C POX1; Arabidopsis thaliana ACX1.2, ACX3.2, ACX1, ACX2, ACX3, ACX4, At3g06690]
   note: natural substrates
   ids: MetaCyc RXN-14789
9. (3R)-hydroxy, 6-trans-tridecenoyl-CoA = 2-trans-6-trans-tridecadienoyl-CoA + H2O
   enzyme: enoyl-CoA hydratase 2 (EC 4.2.1.119) [Homo sapiens HSD17B4; Mus musculus Hsd17b4; Saccharomyces cerevisiae S288C FOX2; Arabidopsis thaliana ECH2]
   note: natural substrates
   ids: MetaCyc RXN-14786
10. (3R)-hydroxy, 6-trans-tridecenoyl-CoA + NAD+ = 6-trans-3-oxo-tridecenoyl-CoA + NADH + H+
   enzyme:  (EC 1.1.1.M19)
   note: natural substrates
   ids: MetaCyc RXN-14787
11. 4-trans-undecenoyl-CoA + acetyl-CoA = 6-trans-3-oxo-tridecenoyl-CoA + coenzyme A
   enzyme: acetyl-CoA C-acyltransferase (EC 2.3.1.16) [Homo sapiens HADHB, SCP2, ACAA1, ACAA2; Mus musculus Hadhb, Scp2, Acaa1a, Acaa1b, Acaa2; Saccharomyces cerevisiae S288C POT1; Escherichia coli K-12 fadA, fadI; Arabidopsis thaliana KAT1, PED1, KAT5; Bacillus subtilis subsp. subtilis str. 168 fadA]
   note: natural substrates
   ids: MetaCyc RXN-14788
12. (3E)-undec-3-enoyl-CoA + NADP+ = (2E, 4E)-undeca-2,4-dienoyl-CoA + NADPH + H+
   enzyme: 2,4-dienoyl-CoA reductase [(3E)-enoyl-CoA-producing] (EC 1.3.1.124) [Homo sapiens DECR2, DECR1; Mus musculus Decr2, Decr1; Saccharomyces cerevisiae S288C SPS19; Arabidopsis thaliana At3g12800]
   note: natural substrates
   ids: MetaCyc RXN-14790
Gene names in square brackets are Swiss-Prot proteins with that EC number.